Atoh1 (atonal bHLH transcription factor 1)
Mus musculus, PhosphoSitePlus regulatory sites

Protein type: Cell development/differentiation; DNA-binding; Transcription factor
UniProt: P48985

Modified sites with a known effect (6):
- Y78 phosphorylation: CTARAAQyLLHSPEL | function: protein stabilization | process: cell growth, induced; transcription, induced | PMID 29168692
- S193 phosphorylation: FNNDKKLsKYETLQM | domain HLH | process: cell motility, inhibited | note: 193A mutant has a neuronal progenitor migration defect, motor coordination deficits and cerebellar foliation defects, mutant mice are deaf and lose inner ear hair cells | PMID 28729444
- S309 phosphorylation: MMAQKDLsPSLPGGI | function: protein stabilization; ubiquitination; phosphorylation | process: cell differentiation, inhibited; cell cycle regulation; cell growth, induced | note: inhibits phosphorylation at S328 and ubiquitinatiion | PMID 34057742
- S328 phosphorylation: QEDNSKTsPRSHRSD | function: protein degradation; protein stabilization; molecular association, regulation; ubiquitination | process: cell cycle regulation; cell growth, inhibited; cell differentiation, induced; transcription, inhibited | protein binding: HUWE1 (induced) | PMID 24960692; 34057742
- S334 phosphorylation: TSPRSHRsDGEFSPH | function: protein degradation; molecular association, regulation; ubiquitination | protein binding: HUWE1 (induced) | PMID 27542412
- S339 phosphorylation: HRSDGEFsPHSHYSD | function: protein stabilization; molecular association, regulation | process: transcription, inhibited | protein binding: HUWE1 (induced) | PMID 24960692
